Subunit: S100A6
Organism: Homo sapiens

Complexes listed under this subunit:
S100A6 x2, AGER x2 [PDB; PDB:2m1k, PDB:4ybh]
CACY homodimer  complex: S100A6 x2 [CORUM, PDB; PMID 9578461; PDB:1k9k]